Operon: yebG
Organism: Escherichia coli K-12 MG1655
Source: RegulonDB 14.5
Location: 1930457-1930747, reverse strand
Promoter sequences: the transcription start is the capital letter

Genes in order:
1. yebG (b1848): DNA damage-inducible protein YebG

Transcription units:
- yebG, from promoter yebGp (sigma70), start -18 from yebG, sequence gtctttattgctgatgttgatttctcaaccgaaaagaaatatactgtataaaatcacagtTattatgagaggctgcaaatg; repressed by LexA. Weak evidence.
